rps15 (ZFIN:ZDB-GENE-030131-9092)
GO-CAM causal activity model. Organism: Danio rerio.

Annotated activities:
- rps15 acts causally upstream of or within chordate embryonic development [PMID 17183665]